Pathway figure: Autophagy, Keap1 and p62 regulate Nrf2 in HCC
Paper: Dysregulation of Nrf2 in Hepatocellular Carcinoma: Role in Cancer Progression and Chemoresistance. Azhwar Raghunath, et al. Cancers (Basel). 2018 Dec;10(12):481. PMC6315366, F4
Text mining of the figure suggests these Homo sapiens genes: ULK1, TBK1, MTOR, KEAP1

Caption: Autophagy, Keap1 and p62 regulate Nrf2 in HCC. (A) Domain structure of p62/Sqstm1. The domains of p62 and their interacting partners. (B) Under normal physiology, Nrf2 is held by Keap1 and directs Nrf2 for proteasomal degradation. During deregulated autophagy, augmentation of p62 occurs through phosphorylation of p62. Upon phosphorylation, p62 sequesters Keap1 and disengages Nrf2 from Keap1, leading to the activation of the Keap1-Nrf2-ARE pathway, which results in antioxidant defence, survival and metabolic reprogramming in HCC.
